Compound: Actinomycinic monolactone
KEGG compound C03597

[Properties]
  Type: NRP

[Reactions]
  Actinomycin + H2O <=> Actinomycinic monolactone (R03711, EC 3.1.1.39)

[Comment]
  Generic compound in reaction hierarchy

[Cross-references]
  PubChem: 6388
